Drug: Zurletrectinib (USAN)
KEGG drug D12432

Properties:
* Formula: C19H19F2N7O2
* Exact mass: 415.1568
* Mol weight: 415.40

Efficacy:
* Antineoplastic, Tropomyosin receptor kinase inhibitor

Targets:
* NTRK

Pathways of the targets:
* Neurotrophin signaling pathway (hsa04722)
* Pathways in cancer (hsa05200)

Classification:
* Target-based classification of drugs > Protein kinases > Receptor tyrosine kinases (RTK) > TRK family > NTRK

Comment:
* Treatment of solid tumors

Cross-references:
* CAS: 2403703-30-8
* PubChem: 497620845
